KHK (ketohexokinase)
Homo sapiens, PhosphoSitePlus kinase-substrate dataset

Notation: residue and position, then seven residues on each side, with modifiable residues in lower case

Substrates (1):
- YWHAH (tyrosine 3-monooxygenase/tryptophan 5-monooxygenase activation protein eta): S25 ERyDDMAsAMKAVTE in 14-3-3 (in vivo and in vitro)
